Tug of War: Pseudorabies Virus and Host Antiviral Innate Immunity
A Tug of War: Pseudorabies Virus and Host Antiviral Innate Immunity. Guangqiang Ye, et al. Viruses. 2022 Mar;14(3):547. PMC8949863, F2

PRV evades the host antiviral immune responses by regulating the DNA-sensing signaling pathway. PRV invasion induces type I interferons (IFN-I) production through IRFs or NF-κB signal pathways. PRV-encoded multiple proteins can target various steps involved in this process.

Text mining of the figure suggests these Homo sapiens genes: CGAS, IRF3, IRF7, PRDX1
Text mining of the figure suggests these Mus musculus genes: Cgas, Irf3, Irf7, Prdx1, ba
